dimethyl sulfide degradation I

Source: MetaCyc pathway diagram

Processes:
1. NADH + H+ + dimethyl sulfide + O2 => formaldehyde + H2O + NAD+ + methanethiol
   catalysed by: NADH-dependent dimethylsulfide monooxygenase (DmoB, DmoA) (needs or is activated by Mg2+, Fe2+) (inhibited by umbelliferone, Cd2+, Hg2+, Pb2+, 8-anilinonaphthalenesulfonate)
2. methanethiol + O2 + H2O => hydrogen peroxide + formaldehyde + hydrogen sulfide
   catalysed by: methanthiol oxidase (inhibited by hydrogen sulfide)

Identifier: PWY-6047
